Type: synthetic organic

Targets:
1. S1P1 receptor [S1PR1] (agonist; pEC50 5.8; human; PMID 27068143)
2. S1P1 receptor [S1PR1] (agonist; pEC50 6.2; human)
3. S1P3 receptor [S1PR3] (agonist; pEC50 6.0; human)
4. S1P3 receptor [S1PR3] (agonist; pEC50 5.0; human; PMID 27068143)

Ligand: proximod